# Polipropene 25 (USAN)
KEGG drug D05545

Properties
  Formula: (C3H6)n

Efficacy
  Pharmaceutic aid (tablet excipient)

Comment
  Same as: C19505

Cross-references
  CAS: 9003-07-0
  PubChem: 47207209
  ChEBI: 53550
  NIKKAJI: J203.594D J203.595B
